Organism: Homo sapiens
Source: CORUM
Cell line: HEK293 cells, HeLa cells
Purification: coimmunoprecipitation; western blot; flag tag
Reference: PMID 14978102

Subunits (3):
- DNMT1 (DNA methyltransferase 1): DNA (cytosine-5)-methyltransferase 1
- DMAP1 (DNA methyltransferase 1 associated protein 1): DNA methyltransferase 1-associated protein 1
- DAXX (death domain associated protein): Death domain-associated protein 6

Complex: DAXX-DMAP1-DNMT1 complex
Both Daxx and DMAP1 formed a complex with DNMT1 and colocalized in the nucleus. DMAP1 enhanced Daxx-mediated repression of glucocorticoid receptor transcriptional activity. Daxx protected protein degradation of DMAP1 in vivo (PMID: 14978102).
Functions: DNA (cytosine-5-)-methyltransferase activity; nucleus; negative regulation of protein catabolic process; negative regulation of DNA-templated transcription; death domain binding
Drugs: Zebularine is a DNMT1-specific mechanistic inhibitor (PMID: 17085482).
